Organism: Parasynechococcus marenigrum (strain WH8102)

Sub-pathway: L-leucine from 3-methyl-2-oxobutanoate
Step 1 of 4: 2-isopropylmalate synthase, gene leuA (SYNW0730), UniProt Q7U892, EC 2.3.3.13
  3-methyl-2-oxobutanoate + acetyl-CoA + H2O = (2S)-2-isopropylmalate + CoA + H(+) [RHEA:21524]
  Cofactors: Mn(2+)
  Location: Cytoplasm
  Function: Catalyzes the condensation of the acetyl group of acetyl-CoA with 3-methyl-2-oxobutanoate (2-ketoisovalerate) to form 3-carboxy-3-hydroxy-4-methylpentanoate (2-isopropylmalate).
  Evidence for the pathway: by sequence model
Step 2 of 4: 3-isopropylmalate dehydratase large subunit, gene leuC (SYNW0262), UniProt Q7U9J4, EC 4.2.1.33
  (2R,3S)-3-isopropylmalate = (2S)-2-isopropylmalate [RHEA:32287]
  Cofactors: [4Fe-4S] cluster
  Function: Catalyzes the isomerization between 2-isopropylmalate and 3-isopropylmalate, via the formation of 2-isopropylmaleate.
  Evidence for the pathway: by sequence model
Step 3 of 4: 3-isopropylmalate dehydrogenase, gene leuB (SYNW0784), UniProt Q7U840, EC 1.1.1.85
  (2R,3S)-3-isopropylmalate + NAD(+) = 4-methyl-2-oxopentanoate + CO2 + NADH [RHEA:32271]
  Cofactors: Mg(2+), Mn(2+)
  Location: Cytoplasm
  Evidence for the pathway: by sequence model

Pathway: L-leucine biosynthesis (amino-acid biosynthesis) in Parasynechococcus marenigrum (strain WH8102).
